MNXR162980: Metabolism (Formation/Degradation) of ThrMetArg

Reaction: L-threonine (MNXM142) + L-methionine (MNXM738804) + L-arginine (MNXM739527) = Threonyl-Methionyl-Arginine (MNXM744913) + 2 H2O (WATER)
Mass and charge balanced.

The same reaction in each source database:
- BiGG THRMETARGr (Metabolism (Formation/Degradation) of ThrMetArg): L-Arginine + L-Methionine + L-Threonine = 2 H2O H2O + Threonyl-Methionyl-Arginine
- VMH THRMETARGr: 2 Water + Threonyl-Methionyl-Arginine => L-threonine + L-arginine + L-methionine
